Organism: Fusarium oxysporum f. sp. lycopersici (strain 4287 / CBS 123668 / FGSC 9935 / NRRL 34936) (Fusarium vascular wilt of tomato)

Member: Endo-1,4-beta-xylanase A, gene FOXG_17421, UniProt B3A0S5, EC 3.2.1.8
  Endohydrolysis of (1->4)-beta-D-xylosidic linkages in xylans. PMID:9291571
  Location: Secreted, extracellular space

Pathway: xylan degradation (glycan degradation) in Fusarium oxysporum f. sp. lycopersici (strain 4287 / CBS 123668 / FGSC 9935 / NRRL 34936) (Fusarium vascular wilt of tomato).
